Curated chemical-gene interactions, Comparative Toxicogenomics Database
Organism: Homo sapiens

The compound results in increased expression of mRNA:
- PPARA, PPARG (PMID 25019995)

Interactions in context:
- the compound inhibits the reaction [TNF protein results in increased phosphorylation of JUN protein] (PMID 25019995)
- the compound inhibits the reaction [TNF protein results in increased expression of MMP2 protein] (PMID 25019995)
- the compound inhibits the reaction [TNF protein results in increased expression of MMP9 protein] (PMID 25019995)
- the compound inhibits the reaction [TNF protein results in increased phosphorylation of NFKBIA protein] (PMID 25019995)
- GW 6471 inhibits the reaction [the compound inhibits the reaction [TNF protein affects the localization of RELA protein]] (PMID 25019995)
- the compound inhibits the reaction [TNF protein affects the localization of RELA protein] (PMID 25019995)

Compound: sargahydroquinoic acid (MeSH C528847)
